mhpA, 3-(3-hydroxyphenyl)propionate hydroxylase (Escherichia coli K-12)

Lipid-related gene in the LIPID MAPS Proteome Database (LMP007766). Gene ID 945197. UniProt P77397.

Synonyms: ECK0344; JW0338
Summary: visC, ubiH, ubiF and mhpA are paralogs. [More information is available at EcoGene: EG20273].
Catalytic Activity: (2E)-3-(3-hydroxyphenyl)prop-2-enoate + NADH + O(2) = (2E)-3-(2,3-dihydroxyphenyl)prop-2-enoate + H(2)O + NAD(+).
Catalytic Activity: 3-(3-hydroxyphenyl)propanoate + NADH + O(2) = 3-(2,3-dihydroxyphenyl)propanoate + H(2)O + NAD(+).
Cofactor: Name=FAD; Xref=ChEBI:CHEBI:57692; Evidence={ECO:0000250};
Function: Catalyzes the insertion of one atom of molecular oxygen into position 2 of the phenyl ring of 3-(3- hydroxyphenyl)propionate (3-HPP) and hydroxycinnamic acid (3HCI). {ECO:0000269 PubMed:9603882}.
Pathway: Aromatic compound metabolism; 3-phenylpropanoate degradation.
Similarity: Belongs to the PheA/TfdB FAD monooxygenase family. {ECO:0000305}.
KEGG pathways: Degradation of aromatic compounds; Microbial metabolism in diverse environments; Phenylalanine metabolism; Trans-cinnamate degradation, trans-cinnamate => acetyl-CoA
BioCyc pathways: 3-phenylpropanoate and 3-(3-hydroxyphenyl)propanoate degradation to 2-oxopent-4-enoate; 3-phenylpropionate and 3-(3-hydroxyphenyl)propionate degradation; 3-phenylpropionate and 3-(3-hydroxyphenyl)propionate degradation to 2-oxopent-4-enoate; cinnamate and 3-hydroxycinnamate degradation to 2-oxopent-4-enoate
GO process: F3-(3-hydroxyphenyl)propionate hydroxylase activity (IEA); P3-(3-hydroxy)phenylpropionate catabolic process (IEA); athwayP3-phenylpropionate catabolic process (IEA); phenylpropanoid catabolic process (IMP)